A lipid-related gene of Homo sapiens (LIPID MAPS Proteome Database).

EC Number: 3.1.1.-
Summary: The protein encoded by this gene belongs to the patatin-like phospholipase (PNPLA) family, which is characterized by the presence of a highly conserved patatin domain. PNPLA family members have diverse lipolytic and acyltransferase activities, and are key elements in lipid metabolism. While other members of this family have been well characterized, the function of this gene remained an enigma. However, recent studies show that this gene is expressed in the skin epidermal keratinocytes, and has a role in glycerophospholipid metabolism in the cutaneous barrier. Consistent with these observations, mutations in this gene are associated with ichthyosis in human (autosomal recessive congenital ichthyoses, ARCI) and dog. Alternatively spliced transcript variants encoding different isoforms have been found for this gene. [provided by RefSeq, Jun 2012]
Disease: Ichthyosis, congenital, autosomal recessive 10 (ARCI10) [MIM
Function: Lipid hydrolase. Important in the formation of the epidermal lipid barrier. Plays a role in glycerophospholipid metabolism.
Similarity: Contains 1 patatin domain.
Subcellular Location: Cytoplasm . Note=Clearly distributed in the cytoplasm of keratinocytes.
Tissue Specificity: Expressed in the digestive system. Expressed in the epidermis of skin keratinocytes. Strongly expressed in the granular layer. Expressed in the upper epidermis and eccrine sweat glands of the dermis and in the region of keratin filament bundles, which is more pronounced in upper epidermal layers and in the lower cornified layers. {ECO
GO function: hydrolase activity (IEA)
GO process: lipid catabolic process (IEA)
GO component: cytoplasm (IDA)
Domains: Acyl transferase/acyl hydrolase/lysophospholipase; Patatin/Phospholipase A2-related

Together, these records describe PNPLA1, patatin-like phospholipase domain containing 1 (Homo sapiens).